a (2R)-2-hydroxycarboxylate + FAD + H(+) = a 2-oxocarboxylate + FADH2
Rhea reaction RHEA:82511

Participants:
- a (2R)-2-hydroxycarboxylate [(2R)-2-hydroxy monocarboxylic acid anion]: CHEBI:58314; formula C2H2O3R, charge -1; SMILES [1*][C@@H](O)C(=O)[O-]
- FAD [FAD(3−)]: CHEBI:57692; formula C27H30N9O15P2, charge -3; SMILES Cc1cc2nc3c(=O)[n-]c(=O)nc-3n(C[C@H](O)[C@H](O)[C@H](O)COP(=O)([O-])OP(=O)([O-])OC[C@H]3O[C@@H](n4cnc5c(N)ncnc54)[C@H](O)[C@@H]3O)c2cc1C
- H(+) [hydron]: CHEBI:15378; formula H, charge 1; SMILES [H+]
- a 2-oxocarboxylate [2-oxo monocarboxylic acid anion]: CHEBI:35179; formula C2O3R, charge -1; SMILES [1*]C(=O)C(=O)[O-]
- FADH2 [FADH2(2−)]: CHEBI:58307; formula C27H33N9O15P2, charge -2; SMILES Cc1cc2c(cc1C)N(C[C@H](O)[C@H](O)[C@H](O)COP(=O)([O-])OP(=O)([O-])OC[C@H]1O[C@@H](n3cnc4c(N)ncnc43)[C@H](O)[C@@H]1O)c1[nH]c(=O)[nH]c(=O)c1N2
Reaction SMILES (left to right): [1*][C@@H](O)C(=O)[O-].CC1=CC2=C(C=C1C)N(C[C@H](O)[C@H](O)[C@H](O)COP(=O)([O-])OP(=O)([O-])OC[C@H]1O[C@@H](N3C=NC4=C3N=CN=C4N)[C@H](O)[C@@H]1O)C1=NC(=O)[N-]C(=O)C1=N2.[H+]>>[1*]C(=O)C(=O)[O-].CC1=CC2=C(C=C1C)N(C[C@H](O)[C@H](O)[C@H](O)COP(=O)([O-])OP(=O)([O-])OC[C@H]1O[C@@H](N3C=NC4=C3N=CN=C4N)[C@H](O)[C@@H]1O)C1=C(N2)C(=O)NC(=O)N1
Status: approved, chemically balanced.
Gene Ontology function: GO:0140174 (2R)-2-hydroxycarboxylate dehydrogenase activity
Specific form of: a (2R)-2-hydroxycarboxylate + A = a 2-oxocarboxylate + AH2 (RHEA:23664)
General form of 9 reaction(s):
- (R)-lactate + FAD + H(+) = FADH2 + pyruvate (RHEA:82479)
- (2R)-hydroxybutanoate + FAD + H(+) = 2-oxobutanoate + FADH2 (RHEA:82483)
- (2R)-hydroxypentanoate + FAD + H(+) = 2-oxopentanoate + FADH2 (RHEA:82487)
- (2R)-hydroxyhexanoate + FAD + H(+) = 2-oxohexanoate + FADH2 (RHEA:82491)
- (2R)-hydroxyoctanoate + FAD + H(+) = 2-oxooctanoate + FADH2 (RHEA:82495)
- (2R)-hydroxy-4-methylpentanoate + FAD + H(+) = 4-methyl-2-oxopentanoate + FADH2 (RHEA:82499)
- (2R)-hydroxy-3-methylpentanoate + FAD + H(+) = 3-methyl-2-oxopentanoate + FADH2 (RHEA:82503)
- (R)-3-phenyllactate + FAD + H(+) = 3-phenylpyruvate + FADH2 (RHEA:82507)
- (R)-2-hydroxy-3-methylbutanoate + FAD + H(+) = 3-methyl-2-oxobutanoate + FADH2 (RHEA:84927)

Enzymes curated in Swiss-Prot (3 proteins, 3 organisms):
- Danio rerio (Zebrafish) (Brachydanio rerio): ldhd, D-lactate dehydrogenase, mitochondrial (F1QXM5; physiological direction left-to-right; experimental; PMID:30931947)
- Homo sapiens (Human): LDHD, D-lactate dehydrogenase, mitochondrial (Q86WU2; physiological direction left-to-right; experimental; PMID:30931947, PMID:38373542)
- Mus musculus (Mouse): Ldhd, D-lactate dehydrogenase, mitochondrial (Q7TNG8; physiological direction left-to-right; experimental; PMID:37863926)

Literature: PMID:37863926
